adenine and adenosine salvage VI
Source: HumanCyc, through Pathway Commons. Organism: Homo sapiens.
These relations were computed from reaction records, so a cited paper may support only one of the underlying steps.

Relations between its molecules:
- adenosine is consumed under control of ADK [PMID 227870, 970863, 2999129, 6281270, 9843365].
- adenosine is used to produce adenosine 5'-monophosphate(2-) [PMID 227870, 2999129, 6281270, 9843365].
- ADK controls production of adenosine 5'-monophosphate(2-) [PMID 227870, 970863, 2999129, 6281270, 9843365].

Genes (1): ADK
Small molecules (2): adenosine; adenosine 5'-monophosphate(2-)